Translation initiation complex formation
Signed pathway graph from Reactome. Organism: Homo sapiens.
Genes (2): EIF1AX, PABPC1

- EIF1AX is released or formed from mRNA:eIF4F:eIF4B:eIF4H, PABPC1, Ceruloplasmin mRNA:eIF4F:eIF4B:eIF4H, 43S complex, EIF1AX
- 43S: Ceruloplasmin mRNA:eIF4F:eIF4B:eIF4H:PABP is a complex of PABPC1, Ceruloplasmin mRNA:eIF4F:eIF4B:eIF4H, 43S complex, EIF1AX
- 48S complex is a complex of mRNA:eIF4F:eIF4B:eIF4H, EIF1AX, 43S complex